Epinastine H1 Antihistamine Smooth Muscle Relaxation Action Pathway (SMP0174947)

Organism: Homo sapiens
Category: Metabolite Pathway / Drug Action

Summary
Epinastine is an H1 receptor antagonist used to prevent itching in allergic conjunctivitis. H1-antihistamines interfere with the agonist action of histamine at the H1 receptor and are administered to attenuate inflammatory process in order to treat conditions such as allergic rhinitis, allergic conjunctivitis, and urticaria. H1-antihistamines act on H1 receptors in T-cells to inhibit the immune response, in blood vessels to constrict dilated blood vessels, and in smooth muscles of lungs and intestines to relax those muscles H1-antihistamines interfere with the agonist action of histamine at the H1 receptor and are administered to attenuate inflammatory process in order to treat conditions such as allergic rhinitis, allergic conjunctivitis, and urticaria. H1-antihistamines act on H1 receptors in T-cells to inhibit the immune response, in blood vessels to constrict dilated blood vessels, and in smooth muscles of lungs and intestines to relax those muscles. Allergies causes blood vessel dilation which causes swelling (edema) and fluid leakage. Epinastine also inhibits the H1 histamine receptor on bronchiole smooth muscle myocytes. This normally activates the Gq signalling cascade which activates phospholipase C which catalyzes the production of Inositol 1,4,5-trisphosphate (IP3) and Diacylglycerol (DAG). Because of the inhibition, IP3 doesn't activate the release of calcium from the sarcoplasmic reticulum, and DAG doesn't activate the release of calcium into the cytosol of the endothelial cell. This causes a low concentration of calcium in the cytosol, and it, therefore, cannot bind to calmodulin.Calcium bound calmodulin is required for the activation of myosin light chain kinase. This prevents the phosphorylation of myosin light chain 3, causing an accumulation of myosin light chain 3. This causes muscle relaxation, opening up the bronchioles in the lungs, making breathing easier.

Proteins
Protein kinase C alpha type (PRKCA, P17252); Myosin light chain kinase, smooth muscle (MYLK, Q15746); Histamine H1 receptor (HRH1, P35367); Voltage-dependent P/Q-type calcium channel subunit alpha-1A (CACNA1A, O00555); Voltage-dependent L-type calcium channel subunit beta-1 (CACNB1, Q02641); Voltage-dependent calcium channel subunit alpha-2/delta-2 (CACNA2D2, Q9NY47); Inositol 1,4,5-trisphosphate receptor type 1 (ITPR1, Q14643); Myosin light chain 3 (MYL3, P08590); Calmodulin-1 (CALM1, P0DP23); Phospholipase; Calmodulin; Kinase

Genes in the diagram
GNAQ, PLCB1, PPP1CB

Compounds and other labels in the diagram
Calcium; diacylglycerol; Epinastine; Histamine; Inhibition; Inositol 1,4,5-trisphosphate; Magnesium; Manganese; Phosphatidylinositol 4,5-bisphosphate; Protein

References
PMID 29126136, PMID 17139284, PMID 17016423, PMID 6387510, PMID 6385987, PMID 7925473, PMID 12508121, PMID 3417683, PMID 3357795, PMID 2789520, PMID 11118617, PMID 10760467, PMID 9628581, PMID 10198165